SynGO synapse annotation of Usp46
Organism: Rattus norvegicus
Type: Gene Ontology causal activity model
Rationale: Fig.3: "USP46 deubiquitinates glutamate receptor subunit 1 (GluA1) in vivo and in vitro" Fig.5: "Knockdown of USP46 reduces both surface and total AMPARs in hippocampal neurons" Fig.6: "Over-expression of USP46 increases surface AMPAR expression" Fig.7: "Effect of USP46 on AMPAR internalization" Fig.8: "USP46 regulates AMPAR mediated synaptic currents" Notes: - The authors remark that "Ubiquitinated surface AMPARs are marked for efficient endocytosis, leading to inhibited synaptic transmission (Lin et al. 2011)." - In Fig.6 the authors show "We found that the surface GluA1 was significantly enhanced by USP46 over-expression. Quantification indicated a significant difference between EGFP control and cells with USP46 over-expression (Fig. 6a and b) (EGFP: 1 ± 0.05, n = 9 cells; USP46: 1.20 ± 0.05, n = 10 cells, p = 0.002). In contrast, no significant changes were detected in total GluA1 in neurons expressing either USP46 or USP12 (Fig. 6c and d) (EGFP: 1.0 ± 0.07, n = 9 cells; USP46: 1.08 ± 0.09, n = 9 cells, p = 0.20)." This argues for a role of USP46 in regulation of AMPAR endocytosis and not in protein degradation. I have refrained from making the annotation to term 'regulation of protein catabolic process at postsynapse, modulating synaptic transmission (GO:0099576)' because not sufficiently supported by the data.. Experimental description: - "Primary cultured cortical and hippocampal neurons were prepared from embryonic day 18 rat embryos as previously described (Hou et al. 2008)." - "Cortical tissue dissected from adult rat brains was ...." - Over-expressed USP46 was of rat species: "Full length rat USP46 and USP12 were PCR amplified t..."
Gene products: Usp46

Annotated activities:
1. activity of Usp46 [PMID 26077708]
   part of: regulation of postsynaptic neurotransmitter receptor internalization (occurs in glutamatergic synapse (part of hippocampal formation)) [PMID 26077708]